MNXR172471: reaction in the MetaNetX namespace

Reaction: (L-Phenyl)adenylate (MNXM1099933) + diphosphate (MNXM11) = ATP (MNXM3) + L-phenylalanine (MNXM741664)
Not balanced or not checked.
Compounds:
- (L-Phenyl)adenylate (MNXM1099933; sabiorkM:30498)
- diphosphate (MNXM11; chebi:33019), HO7P2, charge -3, SMILES [H]OP(=O)([O-])OP(=O)([O-])[O-]
- ATP (MNXM3; chebi:30616), C10H12N5O13P3, charge -4, SMILES NC1=NC=NC2=C1N=CN2[C@@H]1O[C@H](COP(=O)([O-])OP(=O)([O-])OP(=O)([O-])[O-])[C@@H](O)[C@H]1O
- L-phenylalanine (MNXM741664; chebi:58095), C9H11NO2, charge 0, SMILES [NH3+][C@@H](CC1=CC=CC=C1)C(=O)[O-]
EC numbers: 6.3.2

The same reaction in each source database:
- SABIO-RK 14635: ATP + L-Phenylalanine = Diphosphate + (L-Phenyl)adenylate
